Complex: FSTL3-MSTN complex
Species: Homo sapiens
Database: CORUM
Description: In serum, the majority of circulating mature myostatin is bound to its propeptide. The follistatin-related gene (FLRG; FSTL3) bindinds directly to the mature myostatin, not to the propeptide, and inhibits myostatin activity.
Functions: regulation of transforming growth factor beta receptor signaling pathway; cytokine-mediated signaling pathway; regulation of muscle cell differentiation
Cell line: serum
Purification: affinity chromatography technology
Reference: PMID 12194980

Subunits (2):
- FSTL3 (follistatin like 3): Follistatin-related protein 3
- MSTN (myostatin): Growth/differentiation factor 8
